Organism: Homo sapiens

Regulation collected from pathway and interaction resources:
PELI1 (E3 ubiquitin-protein ligase pellino homolog 1) inhibits [this gene product] [REACH, SIGNOR; PMID 31537781]
STK33 (Serine/threonine-protein kinase 33) inhibits [this gene product] [REACH, SIGNOR, Sparser; PMID 31537781]
TTC36 (Tetratricopeptide repeat protein 36) activates [this gene product] [REACH, SIGNOR; PMID 31537781]
FOXO1 (Forkhead box protein O1) induces transcription of [this gene product] [TFactS; PMID 16492665]
Phosphorylation at Thr382 by STK33 [REACH, SIGNOR, Sparser; PMID 31537781]

Intercellular roles and location: intracellular, receptor
NetPath pathways: Thymic stromal lymphopoietin (TSLP)

Target: HPD
Identifier: P32754
Protein name: 4-hydroxyphenylpyruvate dioxygenase